# isoflavone/4'-methoxyisoflavone 2'-hydroxylase
KEGG ortholog K13260
Symbol: CYP81E
EC: 1.14.14.90, 1.14.14.89

Reactions catalysed:
Formononetin + [Reduced NADPH---hemoprotein reductase] + Oxygen <=> 2'-Hydroxyformononetin + [Oxidized NADPH---hemoprotein reductase] + H2O (R06560)
Biochanin A + [Reduced NADPH---hemoprotein reductase] + Oxygen <=> 2'-Hydroxybiochanin A + [Oxidized NADPH---hemoprotein reductase] + H2O (R06561)
Daidzein + [Reduced NADPH---hemoprotein reductase] + Oxygen <=> 2'-Hydroxydaidzein + [Oxidized NADPH---hemoprotein reductase] + H2O (R06606)
Genistein + [Reduced NADPH---hemoprotein reductase] + Oxygen <=> 2'-Hydroxygenistein + [Oxidized NADPH---hemoprotein reductase] + H2O (R06607)
Isoflavone + [Reduced NADPH---hemoprotein reductase] + Oxygen <=> 2'-Hydroxyisoflavone + [Oxidized NADPH---hemoprotein reductase] + H2O (R07371)
Pseudobaptigenin + [Reduced NADPH---hemoprotein reductase] + Oxygen <=> 2',7-Dihydroxy-4',5'-methylenedioxyisoflavone + [Oxidized NADPH---hemoprotein reductase] + H2O (R07746)

Pathways:
Isoflavonoid biosynthesis (map00943)
Metabolic pathways (map01100)
Biosynthesis of secondary metabolites (map01110)

Modules:
Pterocarpan biosynthesis, daidzein => medicarpin (M00942)

Functional classification:
KEGG Orthology (KO) > Brite Hierarchies > Protein families: metabolism > Cytochrome P450
Enzymes > 1. Oxidoreductases > 1.14  Acting on paired donors, with incorporation or reduction of molecular oxygen > 1.14.14  With reduced flavin or flavoprotein as one donor, and incorporation of one atom of oxygen into the other donor > 1.14.14.89  4'-methoxyisoflavone 2'-hydroxylase
Enzymes > 1. Oxidoreductases > 1.14  Acting on paired donors, with incorporation or reduction of molecular oxygen > 1.14.14  With reduced flavin or flavoprotein as one donor, and incorporation of one atom of oxygen into the other donor > 1.14.14.90  isoflavone 2'-hydroxylase
Cytochrome P450 > Cytochrome P450, plant type > CYP81 family

Cross-references:
RN: R06560 R06561 R06606 R06607 R07371 R07746
GO: 0033773 0047957

References:
Akashi T et al. CYP81E1, a cytochrome P450 cDNA of licorice (Glycyrrhiza echinata L.), encodes isoflavone 2'-hydroxylase. Biochem Biophys Res Commun 251:67-70 (1998) PMID:9790908 [CYP81E1]
Liu CJ et al. Regiospecific hydroxylation of isoflavones by cytochrome p450 81E enzymes from Medicago truncatula. Plant J 36:471-84 (2003) PMID:14617078 [CYP81E7 CYP81E8]
